Curated chemical-gene interactions, Comparative Toxicogenomics Database
Organism: organism not stated

Interactions in context:
- the compound inhibits the reaction [CYP19A1 protein affects the chemical synthesis of Estrogens] (PMID 15992333)

Compound: Aromatase Inhibitors (MeSH D047072)
